Curated chemical-gene interactions, Comparative Toxicogenomics Database
Organism: Rattus norvegicus

The compound results in decreased activity of protein:
- Dio1 (PMID 15254343)

Compound: KC 500 (MeSH C477388)
